arsenic acid
organism not stated, Comparative Toxicogenomics Database, MeSH C025657

Interactions in context:
- GAPDH protein results in increased reduction of arsenic acid (PMID 19248796)
- PNP protein results in increased reduction of arsenic acid (PMID 19248796)
- PYGM protein results in increased reduction of arsenic acid (PMID 19248796)
- arsenic acid results in increased oxidation of and results in decreased activity of RAC1 protein (PMID 17128987)
